RDH11: pathway-derived functional interactions
Reactome functional interaction network. Organism: Homo sapiens.

- RDH11 acts on [catalysis] RBP2, RLBP1.